MNXR203506: reaction in the MetaNetX namespace

Reaction: CMP + a 3-O-{alpha-Neu5Ac-(2->3)-beta-D-Gal-(1->4)-beta-D-GlcNAc-(1->6)-[beta-D-Gal-(1->3)]-alpha-D-GalNAc}-L-threonyl-[protein] = CMP-N-acetyl-beta-neuraminate + a 3-O-{beta-D-Gal-(1->4)-beta-D-GlcNAc-(1->6)-[beta-D-Gal-(1->3)]-alpha-D-GalNAc}-L-threonyl-[protein]
Not balanced or not checked.

The same reaction in each source database:
- Rhea 82123: a 3-O-{beta-D-Gal-(1->4)-beta-D-GlcNAc-(1->6)-[beta-D-Gal-(1->3)]-alpha-D-GalNAc}-L-threonyl-[protein] + CMP-N-acetyl-beta-neuraminate = a 3-O-{alpha-Neu5Ac-(2->3)-beta-D-Gal-(1->4)-beta-D-GlcNAc-(1->6)-[beta-D-Gal-(1->3)]-alpha-D-GalNAc}-L-threonyl-[protein] + CMP + H(+)
